Organism: Vibrio parahaemolyticus serotype O3:K6 (strain RIMD 2210633)

Member: Phosphomethylpyrimidine synthase, gene thiC (VP3027), UniProt Q87KF0, EC 4.1.99.17
  5-amino-1-(5-phospho-beta-D-ribosyl)imidazole + S-adenosyl-L-methionine = 4-amino-2-methyl-5-(phosphooxymethyl)pyrimidine + CO + 5'-deoxyadenosine + formate + L-methionine + 3 H(+) [RHEA:24840]
  Cofactors: [4Fe-4S] cluster
  Function: Catalyzes the synthesis of the hydroxymethylpyrimidine phosphate (HMP-P) moiety of thiamine from aminoimidazole ribotide (AIR) in a radical S-adenosyl-L-methionine (SAM)-dependent reaction.
  Evidence for the pathway: by sequence model
Member: Thiazole synthase, gene thiG (VP3023), UniProt Q87KF4, EC 2.8.1.10
  [ThiS sulfur-carrier protein]-C-terminal-Gly-aminoethanethioate + 2-iminoacetate + 1-deoxy-D-xylulose 5-phosphate = [ThiS sulfur-carrier protein]-C-terminal Gly-Gly + 2-[(2R,5Z)-2-carboxy-4-methylthiazol-5(2H)-ylidene]ethyl phosphate + 2 H2O + H(+) [RHEA:26297]
  Location: Cytoplasm
  Evidence for the pathway: by sequence model
Member: tRNA sulfurtransferase, gene thiI (VP0691), UniProt Q87RT6, EC 2.8.1.4
  [ThiI sulfur-carrier protein]-S-sulfanyl-L-cysteine + a uridine in tRNA + 2 reduced [2Fe-2S]-[ferredoxin] + ATP + H(+) = [ThiI sulfur-carrier protein]-L-cysteine + a 4-thiouridine in tRNA + 2 oxidized [2Fe-2S]-[ferredoxin] + AMP + diphosphate [RHEA:24176]
  [ThiS sulfur-carrier protein]-C-terminal Gly-Gly-AMP + S-sulfanyl-L-cysteinyl-[cysteine desulfurase] + AH2 = [ThiS sulfur-carrier protein]-C-terminal-Gly-aminoethanethioate + L-cysteinyl-[cysteine desulfurase] + A + AMP + 2 H(+) [RHEA:43340]
  Location: Cytoplasm
  Evidence for the pathway: by sequence model

Sub-pathway: 4-methyl-5-(2-phosphoethyl)-thiazole from 5-(2-hydroxyethyl)-4-methylthiazole
Step 1 of 1: Hydroxyethylthiazole kinase, gene thiM (VPA0131), UniProt Q87JW7, EC 2.7.1.50
  5-(2-hydroxyethyl)-4-methylthiazole + ATP = 4-methyl-5-(2-phosphooxyethyl)-thiazole + ADP + H(+) [RHEA:24212]
  Cofactors: Mg(2+)
  Evidence for the pathway: by sequence model

Sub-pathway: thiamine phosphate from 4-amino-2-methyl-5-diphosphomethylpyrimidine and 4-methyl-5-(2-phosphoethyl)-thiazole
Step 1 of 1: Thiamine-phosphate synthase, gene thiE (VPA0130), UniProt Q87JW8, EC 2.5.1.3
  2-[(2R,5Z)-2-carboxy-4-methylthiazol-5(2H)-ylidene]ethyl phosphate + 4-amino-2-methyl-5-(diphosphooxymethyl)pyrimidine + 2 H(+) = thiamine phosphate + CO2 + diphosphate [RHEA:47844]
  2-(2-carboxy-4-methylthiazol-5-yl)ethyl phosphate + 4-amino-2-methyl-5-(diphosphooxymethyl)pyrimidine + 2 H(+) = thiamine phosphate + CO2 + diphosphate [RHEA:47848]
  4-methyl-5-(2-phosphooxyethyl)-thiazole + 4-amino-2-methyl-5-(diphosphooxymethyl)pyrimidine + H(+) = thiamine phosphate + diphosphate [RHEA:22328]
  Cofactors: Mg(2+)
  Function: Condenses 4-methyl-5-(beta-hydroxyethyl)thiazole monophosphate (THZ-P) and 2-methyl-4-amino-5-hydroxymethyl pyrimidine pyrophosphate (HMP-PP) to form thiamine monophosphate (TMP).
  Evidence for the pathway: by sequence model

Pathway: thiamine diphosphate biosynthesis (cofactor biosynthesis) in Vibrio parahaemolyticus serotype O3:K6 (strain RIMD 2210633).
